Heme A biosynthesis in Bacillus anthracis (strain CDC 684 / NRRL 3495)

Class: Porphyrin-containing compound metabolism

Sub-pathway: heme A from heme O
Step 1 of 1: Heme A synthase, gene ctaA (BAMEG_4199), UniProt C3LI12, EC 1.17.99.9
  Fe(II)-heme o + 2 A + H2O => Fe(II)-heme a + 2 AH2 [RHEA:63388]
  Cofactors: heme b
  Location: Cell membrane; Multi-pass membrane protein
  Function: Catalyzes the conversion of heme O to heme A by two successive hydroxylations of the methyl group at C8. The first hydroxylation forms heme I, the second hydroxylation results in an unstable dihydroxymethyl group, which spontaneously dehydrates, resulting in the formyl group of heme A.
  Evidence for the pathway: by sequence model
